Predicted human protein complexes, hu.MAP 2.0, confidence level 5 of 5 (1 is the highest)

Complex 06377: DNAJB8, CEP295, AP1G2, BRCA2, SYNRG, MLF1
Complex 06378: AZGP1, GSDMA, TGM3
Complex 06379: NPTXR, SFTPC, CBX6
Complex 06380: CERS2, KDSR
Complex 06381: SMYD1, SPSB3, KLK11
Complex 06383: JADE3, KAT6B, KAT6A, BRPF3, JADE1, JADE2, MEAF6, BRD1, KAT7, ING4, ING5
Complex 06384: VCPIP1, PLAAT5
Complex 06386: KIDINS220, GOLT1B, RABAC1, GPRC5A, CHMP2B, TMUB1, XPR1
Complex 06390: ATXN10, TRIP13, PUSL1, MTG1
Complex 06394: HLA-DRB5, HLA-DRB1, HLA-DOA, HLA-DRA, ITM2A
Complex 06397: SLC25A16, POTEF, CNDP1
Complex 06400: NUDCD2, DDX3Y, DDX3X, PYGB
Complex 06402: R3HDM2, RC3H2
Complex 06404: ACVRL1, SLC8A1, BMPR2, ACVR1
Complex 06405: PPFIBP2, SNAP29, CRABP2, VPS51, VPS50, VPS52, VPS53, VPS54, EIPR1, DHH
Complex 06407: ERCC5, ERCC3, BCR
Complex 06408: ZKSCAN8, ZKSCAN1, ZKSCAN4, ZSCAN20, ZSCAN29, ZKSCAN3, ZNF165, ZNF197, ZNF213, ZNF174, PGBD1
Complex 06409: KIR2DS2, KIR2DS1, KIR2DS5, MUC7, KIR3DP1
Complex 06411: HNRNPR, OTUD6A, ZNF326, DHX36, DNMT1, STRBP, RBMX
Complex 06412: AKT1S1, CIRBP, SBDS, FGB
Complex 06414: TINAGL1, RENBP, CD59
Complex 06418: SLC30A7, TP53I13, TIMM29, CHRNA9, CHEK1, NAT9, EHD2
Complex 06424: COL12A1, COL14A1, TIMP2, TIMP1, MMP9, MMP2
Complex 06425: CCDC85B, CCDC112, NOL4L, NOL4, SKA3, TEX9
Complex 06432: ALDH1A2, IFIH1, MPZL1
Complex 06439: C5orf22, SURF2, RBM14, RIOX2
Complex 06443: CCDC148, SCGB2A1, LYZ, LTF
Complex 06445: TMEM128, SLC44A1, TMEM208, IFITM1, RTN2
Complex 06446: TMEM126B, SLC25A12, TIMMDC1, CCDC127, TMEM263, SAMM50, CHCHD6, CHCHD3, MTX3, IMMT, MTX2
Complex 06447: RNF167, RABL6, AP3B2, AP3M2, RNF13, AP3M1, AP3B1, AP3S1, AP3D1, AP3S2, TYK2
Complex 06450: CYB5A, SSB
Complex 06455: FBXO42, DCAF16, ZNF589, NOTCH1, ZNF268, RAB28, MAML1, RBPJ
Complex 06457: FAM193B, TRIM35, TRIM10, CHMP2A
Complex 06458: PRTFDC1, HPRT1, TRNT1
Complex 06459: EIF1AD, PPIL4, MAGIX, HBS1L, TJP1, DGKH, LINC01587
Complex 06460: SPATA22, GPR119, HYCC1, P2RY8, GFAP, DES
Complex 06462: PCDHGA11, DKKL1, PEX6
Complex 06465: SELENOK, DENND4A, ZNF410, DAB2IP, CYB561, ASNSD1, PTPRA, RFPL1, PTPRE, RFPL2, RFPL3, IDO2, EPS8
Complex 06466: IFNAR1, IFNB1
Complex 06467: ZNF692, RPS26P11